Xenobiotics Biodegradation and Metabolism:Atrazine degradation in an organism that the file does not name
Subsystem of OptFlux repository model iCY1106, a genome-scale metabolic model of an organism that the file does not name. It holds 3 reactions and 1 gene.

- H+ + water + Cyromazine → ammonia + N-Cyclopropylammeline in the cytoplasm. Hydrolases (EC 3.5.4.-), encoded by MA-153-133.
- H+ + water + N-Cyclopropylammeline → ammonia + N-Cyclopropylammelide in the cytoplasm. Hydrolases (EC 3.5.4.-), encoded by MA-153-133.
- water + N-Cyclopropylammelide ⇌ Cyanuric acid + Cyclopropylamine in the cytoplasm. Hydrolases (EC 3.5.4.-), encoded by MA-153-133.